brorin
KEGG ortholog K24521
Symbol: VWC2

## Functional classification
  KEGG Orthology (KO) > Brite Hierarchies > Protein families: signaling and cellular processes > Domain-containing proteins not elsewhere classified
  Domain-containing proteins not elsewhere classified > Von Willebrand domain-containing proteins > VWC domain-containing proteins

## Genes in model organisms
  Homo sapiens (human): VWC2, VWC2L
  Mus musculus (house mouse): Vwc2, Vwc2l
  Rattus norvegicus (rat): Vwc2l, Vwc2
  Danio rerio (zebrafish): vwc2l, zgc:113531, vwc2

## References
  Koike N et al. Brorin, a novel secreted bone morphogenetic protein antagonist, promotes neurogenesis in mouse neural precursor cells. J Biol Chem 282:15843-50 (2007) doi:10.1074/jbc.M701570200
